MTRNR2L6 (Homo sapiens): relations recorded in Comparative Toxicogenomics Database

MTRNR2L6 is affected by cadmium atom [PMID 35301059]; dicrotophos [PMID 28302478]; iron dichloride [PMID 35984750].